Pathway: ubiquinone biosynthesis
Organism: Escherichia coli O45:K1 (strain S88 / ExPEC)

Class: Cofactor biosynthesis

Member: 4-hydroxybenzoate octaprenyltransferase, gene ubiA (ECS88_4513), UniProt B7MJ30, EC 2.5.1.39
  all-trans-octaprenyl diphosphate + 4-hydroxybenzoate = 4-hydroxy-3-(all-trans-octaprenyl)benzoate + diphosphate [RHEA:27782]
  Cofactors: Mg(2+)
  Location: Cell inner membrane; Multi-pass membrane protein
  Function: Catalyzes the prenylation of para-hydroxybenzoate (PHB) with an all-trans polyprenyl group. Mediates the second step in the final reaction sequence of ubiquinone-8 (UQ-8) biosynthesis, which is the condensation of the polyisoprenoid side chain with PHB, generating the first membrane-bound Q intermediate 3-octaprenyl-4-hydroxybenzoate.
  Evidence for the pathway: by sequence model
Member: Chorismate pyruvate-lyase, gene ubiC (ECS88_4512), UniProt B7MJ29, EC 4.1.3.40
  chorismate = 4-hydroxybenzoate + pyruvate [RHEA:16505]
  Location: Cytoplasm
  Function: Removes the pyruvyl group from chorismate, with concomitant aromatization of the ring, to provide 4-hydroxybenzoate (4HB) for the ubiquinone pathway.
  Evidence for the pathway: by sequence model
Member: Ubiquinone/menaquinone biosynthesis C-methyltransferase UbiE, gene ubiE (ECS88_4283), UniProt B7MHC0, EC 2.1.1.163, 2.1.1.201
  a 2-demethylmenaquinol + S-adenosyl-L-methionine = a menaquinol + S-adenosyl-L-homocysteine + H(+) [RHEA:42640]
  a 2-methoxy-6-(all-trans-polyprenyl)benzene-1,4-diol + S-adenosyl-L-methionine = a 5-methoxy-2-methyl-3-(all-trans-polyprenyl)benzene-1,4-diol + S-adenosyl-L-homocysteine + H(+) [RHEA:28286]
  Evidence for the pathway: by sequence model
Member: Ubiquinone biosynthesis O-methyltransferase, gene ubiG (ECS88_2380), UniProt B7MFZ8, EC 2.1.1.222, 2.1.1.64
  a 3-demethylubiquinol + S-adenosyl-L-methionine = a ubiquinol + S-adenosyl-L-homocysteine + H(+) [RHEA:44380]
  a 3-(all-trans-polyprenyl)benzene-1,2-diol + S-adenosyl-L-methionine = a 2-methoxy-6-(all-trans-polyprenyl)phenol + S-adenosyl-L-homocysteine + H(+) [RHEA:31411]
  Function: O-methyltransferase that catalyzes the 2 O-methylation steps in the ubiquinone biosynthetic pathway.
  Evidence for the pathway: by sequence model
Regulator: Probable protein kinase UbiB, gene ubiB (ECS88_4285), UniProt B7MHC2, EC 2.7.-.-
  Location: Cell inner membrane; Multi-pass membrane protein
  Function: Is probably a protein kinase regulator of UbiI activity which is involved in aerobic coenzyme Q (ubiquinone) biosynthesis.
